phosphatidylglycerol biosynthesis I

Source: MetaCyc pathway diagram

Identifier: PWY4FS-7

Processes:
1. NAD(P)H + H+ + DHAP => NAD(P)+ + sn-glycerol 3-phosphate
   catalysed by: GpsA
2. an acyl-[acyl-carrier protein] + sn-glycerol 3-phosphate => acyl-carrier protein + a 1-acyl-sn-glycerol 3-phosphate
   catalysed by: mitochondrial glycerol 3-phosphate acyltransferase; PlsB [plasma membrane]; ATHATSA2
3. a 1-acyl-sn-glycerol 3-phosphate + an acyl-[acyl-carrier protein] => acyl-carrier protein + a 1,2-diacyl-sn-glycerol 3-phosphate
   catalysed by: lysophosphatidate acyltransferase; YDL052C; PlsC [plasma membrane]; PlsC
4. CTP + H+ + a 1,2-diacyl-sn-glycerol 3-phosphate => diphosphate + a CDP-diacylglycerol
   catalysed by: CDP-diacylglycerol synthase [mitochondrial inner membrane]; CDS 2 [mitochondrial inner membrane]; CDS 1 [membrane]; phosphatidate cytidylyltransferase / phytol kinase [chloroplast membrane]; CDP-diacylglycerol synthase [membrane]; CdsA; CdsA [plasma membrane]
5. a CDP-diacylglycerol + sn-glycerol 3-phosphate => 1-(3-sn-phosphatidyl)-sn-glycerol 3-phosphate + CMP + H+
   catalysed by: mitochondrial CDP-diacylglycerol--glycerol-3-phosphate 3-phosphatidyltransferase; phosphatidylglycerolphosphate synthase [mitochondrion] (needs or is activated by Mn2+ [mitochondrion], Triton X-100 [mitochondrion]); phosphatidylglycerolphosphate synthase (needs or is activated by Triton X-100, Mn2+) (inhibited by Ca2+); PGPS1 (needs or is activated by Triton X-100 [chloroplast], Mn2+ [chloroplast]) (inhibited by Ca2+ [chloroplast]); PgsA; PgsA [plasma membrane] (needs or is activated by Mg2+ [plasma membrane]) (inhibited by sn-glycerol 3-phosphate [plasma membrane], a CDP-diacylglycerol [plasma membrane], L-glyceraldehyde 3-phosphate [plasma membrane], Ca2+ [plasma membrane])
6. 1-(3-sn-phosphatidyl)-sn-glycerol 3-phosphate + H2O => phosphate + an L-1-phosphatidyl-sn-glycerol
   catalysed by: PgpC [plasma membrane] (needs or is activated by Mg2+ [plasma membrane]) (inhibited by phosphate [plasma membrane], Hg2+ [plasma membrane], NaF [plasma membrane]); PgpB; phosphatidylglycerolphosphate phosphatase [mitochondrion] (needs or is activated by Mg2+ [mitochondrion]) (inhibited by Mn2+ [mitochondrion], Triton X-100 [mitochondrion]); PgpA [plasma membrane]; PgpB [plasma membrane]
